# BglR - Listeriaceae

Organism: Listeriaceae
Source: RegPrecise 3
Regulator type: Transcription factor
Regulation mode: repressor
Genomes: Listeria monocytogenes EGD-e (6 genes); Listeria innocua Clip11262 (6 genes); Listeria welshimeri serovar 6b str. SLCC5334 (6 genes); Listeria seeligeri serovar 1/2b str. SLCC3954 (6 genes)
Most common sites: TCATAGAAACGTTTCGACAA, TTGTCGAAACGTTTCTATGA, CTATAGAAACGTTTCGACAA, TTGTCGAAACGTTTCTATAG

Regulated gene orthologs, most conserved first:
- bglX (Beta-glucosidase (EC 3.2.1.21)): 4 of 4 genomes (lmo1729, lin1840, lwe1746, lse_1700)
- cbpA (Cellobiose phosphorylase (EC 2.4.1.-)): 4 of 4 genomes (lmo1728, lin1839, lwe1745, lse_1699)
- bglR (Transcriptional regulator for beta-glucoside utilization, LacI family): 4 of 4 genomes (lmo1727, lin1838, lwe1744, lse_1698)
- bglA (Predicted beta-glucoside ABC transport system, sugar-binding protein): 4 of 4 genomes (lmo1730, lin1841, lwe1747, lse_1701)
- bglB (Predicted beta-glucoside ABC transport system, permease protein 1): 4 of 4 genomes (lmo1731, lin1842, lwe1748, lse_1702)
- bglC (Predicted beta-glucoside ABC transport system, permease protein 2): 4 of 4 genomes (lmo1732, lin1843, lwe1749, lse_1703)

Biological process: Beta-glucosides utilization
Effector: Beta-glucoside
Regulator family: LacI
